Rotenone
Mesocricetus auratus, Comparative Toxicogenomics Database, MeSH D012402

Rotenone results in decreased expression of mRNA:
- SOD2 (PMID 8989910)

Effects on cell and tissue processes:
- Rotenone results in increased glycolytic process, in Kidney, Fibroblasts, Cell Line (PMID 7595576)
